Organism: Homo sapiens
Source: scConnect, family

Members (19):
- AEBP1, CPA1, CPA2, CPA3, CPA4, CPA5, CPA6, CPB1, CPB2, CPD, CPE, CPM, CPN1, CPN2, CPO, CPQ, CPXM1, CPXM2, CPZ

Category: M14: Carboxypeptidase A